TRNA-queuosine biosynthesis in Porphyromonas gingivalis (strain ATCC BAA-308 / W83)

Class: tRNA modification

Member: NADPH-dependent 7-cyano-7-deazaguanine reductase, gene queF (PG_1347), UniProt Q7MUX8, EC 1.7.1.13
  7-aminomethyl-7-carbaguanine + 2 NADP(+) = 7-cyano-7-carbaguanine + 2 NADPH + 3 H(+) [RHEA:13409]
  Location: Cytoplasm
  Evidence for the pathway: by sequence model
